Target family: Bub family
Class: enzyme

Members:
BUB1 mitotic checkpoint serine/threonine kinase: BUB1 (BUB1 mitotic checkpoint serine/threonine kinase)
BUB1 mitotic checkpoint serine/threonine kinase B: BUB1B (BUB1 mitotic checkpoint serine/threonine kinase B)